Organism: Homo sapiens

Regulation collected from pathway and interaction resources:
Binding partners, no direction known: ATP6V1G1 [HINT, HPRD, SPIKE; PMID 33065002, 35271311, 35672408, 35994636, 16169070, 14667819]; ATP6V1G2 [HPRD, SPIKE; PMID 14667819, 17145710]; ATP6V1H [BioGRID, HINT, HPRD; PMID 12163484, 33065002, 35271311, 35672408, 35994636]; TRAF6 [HPRD, NetPath; PMID 16196101]; XRCC6 [HPRD, SPIKE; PMID 16169070]

Intercellular roles and location: intracellular, plasma membrane, receptor
NetPath pathways: Receptor activator of nuclear factor kappa-B ligand (RANKL)

Target: ATP6V1E1
Identifier: P36543
Protein name: V-type proton ATPase subunit E 1